ITGAV-ITGB5-SPP1 complex

Organism: Homo sapiens

Subunits:
Integrin alpha-V (ITGAV, UniProt P06756). The alpha-V (ITGAV) integrins are receptors for vitronectin, cytotactin, fibronectin, fibrinogen, laminin, matrix metalloproteinase-2, osteopontin, osteomodulin, prothrombin, thrombospondin and vWF. They recognize the sequence R-G-D in a wide array of ligands. In case of HIV-1 infection, the interaction with extracellular viral Tat protein seems to enhance angiogenesis in Kaposi's sarcoma lesions.
Integrin beta-5 (ITGB5, UniProt P18084). Integrin alpha-V/beta-5 (ITGAV:ITGB5) is a receptor for fibronectin. It recognizes the sequence R-G-D in its ligand.
Osteopontin (SPP1, UniProt P10451). Binds tightly to hydroxyapatite. Appears to form an integral part of the mineralized matrix. Probably important to cell-matrix interaction.